ATP sensitive Potassium channels

Organism: Homo sapiens
Source: Reactome R-HSA-1296025; GO: potassium ion transmembrane transport (GO:0071805)

Part of: Inwardly rectifying K+ channels

ATP sensitive K+ channels couple intracellular metabolism with membrane excitability. These channels are inhibited by ATP so are open in low metabolic states and close in high metabolic states, resulting in membrane depolarization triggering responses such as insulin secretion, modulation of vascular smooth muscle and cardioprotection. The channel comprises four Kir6.x subunits and four regulatory sulphonylurea receptors (SUR) (Akrouh et al, 2009).
References, PMID: 19787700, 18258787

Steps (the source gives no order):

Step 1: Activation of ATP sensitive Potassium channels in neuroendocrine cells
In neuroendocrine cells such as pancreatic alpha-, beta-, and delta-cells and in the brain, ATP sensitive K+ channels assemble as octamers of four Kir 6.1, 6.2 subunits and four high-affinity sulfonyl urea receptor 1 subunits (SUR1). These channels are blocked by excess intracellular levels of ATP. When the ATP is low, ATP dissociates and the channel opens to allow K+ efflux.
K+ [cytosol] => K+ [extracellular region]
Catalysed by: ATP sensitive K+ channels (SUR1) [plasma membrane], potassium channel activity
Inhibitors (-): ATP [cytosol]
Where:
  ATP sensitive K+ channels (SUR1) = complex of 4 ATP sensitive Potassium channels, 4 ABCC8
  ATP sensitive Potassium channels = any of KCNJ8, KCNJ11
References, PMID: 18258787

Step 2: Activation of ATP sensitive Potassium channels in muscle cells
In muscle cells such as cardiac, skeletal, vascular and nonvascular smooth muscle, ATP sensitive K+ channels assemble as octamers of four Kir 6.x subunits and four low-affinity sulfonyl urea receptor 2 subunits (SUR2). The human gene encoding SUR2 gives rise to two splice variants, SUR2A and SUR2B. These channels are blocked by excess intracellular levels of ATP. When the ATP is low, ATP dissociates and the channel opens to allow K+ efflux (Krenz et al. 2002).
K+ [cytosol] => K+ [extracellular region]
Catalysed by: ATP sensitive K+ channels-inwardly rectifying (SUR2) [plasma membrane], inward rectifier potassium channel activity
Where:
  ATP sensitive K+ channels-inwardly rectifying (SUR2) = complex of 4 ATP sensitive Potassium channels, 4 ABCC9
References, PMID: 12200636

Members (4): ABCC8, ABCC9, KCNJ11, KCNJ8